GNAQ: innate immunity interactions
Curated in InnateDB. Organism: Homo sapiens.

TTC1 physically interacts with GNAQ (physical interaction). anti tag coimmunoprecipitation, kidney cell line, PMID 12748287; coimmunoprecipitation, PMID 12748287